MNXR118039: reaction in the MetaNetX namespace

Reaction: hnu (MNXM517) + a metarhodopsin Rh1 (MNXM97699) = a rhodopsin Rh1 (MNXM97705)
Not balanced or not checked.

The same reaction in each source database:
- MetaCyc RXN-13354: a metarhodopsin Rh1 + hν => a rhodopsin Rh1
